Caption: Configuring metabolism to match immune cell function. A, ATP is the key molecule that provides energy for cellular processes. Maintaining cellular ATP levels is essential for bioenergetic homeostasis and cell survival. Glucose, a key fuel source for mammalian cells, can be metabolized via two integrated metabolic pathways, glycolysis and OxPhos, that efficiently convert this simple sugar glucose into ATP. Glycolysis converts glucose to pyruvate through a series of enzymatic steps that occur in the cytosol, generating two molecules of ATP. Following its transportation into the mitochondria, pyruvate is further metabolized to CO2 by the Krebs cycle, which drives OxPhos and the translocation of protons across the mitochondrial inner membrane. The resulting proton gradient drives the enzyme ATP synthase, converting ADP to ATP, generating up to 34 ATP per molecule of glucose. In addition to the breakdown of glucose via glycolysis, cells have the ability to metabolize alternative substrates, such as lipids and glutamine, which feed into the Krebs cycle and drive OxPhos. Fatty acid β-oxidation and glutaminolysis replenish the Krebs cycle intermediates acetyl-CoA and α-ketoglutarate, respectively, thereby fueling OxPhos and the efficient generation of cellular ATP. B, aerobic glycolysis supports biosynthetic processes of the cell as it allows the uptake of larger amounts of glucose and the maintenance of elevated glycolytic flux. Glycolytic intermediates are then diverted into various pathways for the synthesis of biomolecules that support biosynthetic processes. For instance, glucose 6-phosphate (G6P), generated by the first step in glycolysis, can feed into the pentose phosphate pathway (PPP) to support nucleotide synthesis. This pathway also generates NADPH, a cofactor that is essential for various biosynthetic processes including lipid synthesis. Glucose can also be converted into cytoplasmic acetyl-CoA via citrate in the Krebs cycle for the production of cholesterol and fatty acids for lipid synthesis. Other glycolytic intermediates can also be converted into biomolecules used for protein and lipid synthesis. During aerobic glycolysis, a significant proportion of pyruvate is also converted to lactate and secreted from the cell. Although aerobic glycolysis is an inefficient way to generate ATP (generating only two ATP molecules per glucose) due to the high rates of flux through the pathway, the rate of ATP production can be sufficient to maintain energy homeostasis even when mitochondrial ATP synthesis is impaired. Alternative fuels including glutamine feed into the Krebs cycle and can also supply biomolecules for biosynthetic processes under certain conditions.
Paper: Immunometabolism: Cellular Metabolism Turns Immune Regulator. Róisín M. Loftus, et al. J Biol Chem. 2016 Jan 1;291(1):1-10. PMC4697146, F1
Pathway figure: Configuring metabolism to match immune cell function
